Targeting DNA Damage Repair Pathways in Pancreatic Adenocarcinoma
Targeting DNA Damage Repair Pathways in Pancreatic Adenocarcinoma. Satya Das, et al. Curr Treat Options Oncol. ;21(8):62-62. PMC8130833, F1

Simplified figure illustrating how synthetic lethality is created in cancer cells, with background HR deficits (deleterious mutations in ATM pathway or BRCA), when treated with PARP inhibitors or ATR inhibitors. Crosses imply cells with intrinsic defects in the denoted proteins while –I denotes the target of the specific inhibitors. Abbreviations: MMB, mismatched base; PARP, poly (ADP-ribose) polymerase; DSB, double-stranded breaks; HR, homologous recombination; ATM, ataxia-telangiectasia mutated; ATR, ataxia-telangiectasia and Rad3 related.

Possible Homo sapiens genes, matched automatically to the figure's text: ATM, TP53, ATR
